negative regulation of cell population proliferation in metanephros (Mouse)
GO-CAM causal activity model. Organism: Mus musculus.

Steps, upstream to downstream:
1. activity of Fnip2 [PMID 25775561]
   is causally upstream of or within, positive effect (+) step 4 (negative regulation of cell population proliferation) [PMID 25775561]

2. activity of Fnip1 [PMID 25775561]
   is causally upstream of or within, positive effect (+) step 4 (negative regulation of cell population proliferation) [PMID 25775561]

3. activity of Flcn [PMID 25775561]
   is causally upstream of or within, positive effect (+) step 4 (negative regulation of cell population proliferation) [PMID 25775561]

4. negative regulation of cell population proliferation
   occurs in: metanephros [PMID 25775561]

Gene products: Flcn, Fnip1, Fnip2